LPS lipid A biosynthesis in Acetivibrio thermocellus (strain ATCC 27405 / DSM 1237 / JCM 9322 / NBRC 103400 / NCIMB 10682 / NRRL B-4536 / VPI 7372) (Clostridium thermocellum)

Class: Bacterial outer membrane biogenesis

Member: Bifunctional protein GlmU, gene glmU (Cthe_2629), UniProt A3DIP9, EC 2.7.7.23, 2.3.1.157
  alpha-D-glucosamine 1-phosphate + acetyl-CoA = N-acetyl-alpha-D-glucosamine 1-phosphate + CoA + H(+) [RHEA:13725]
  N-acetyl-alpha-D-glucosamine 1-phosphate + UTP + H(+) = UDP-N-acetyl-alpha-D-glucosamine + diphosphate [RHEA:13509]
  Cofactors: Mg(2+)
  Location: Cytoplasm
  Function: Catalyzes the last two sequential reactions in the de novo biosynthetic pathway for UDP-N-acetylglucosamine (UDP-GlcNAc). The C-terminal domain catalyzes the transfer of acetyl group from acetyl coenzyme A to glucosamine-1-phosphate (GlcN-1-P) to produce N-acetylglucosamine-1-phosphate (GlcNAc-1-P), which is converted into UDP-GlcNAc by the transfer of uridine 5-monophosphate (from uridine 5-triphosphate), a reaction catalyzed by the N-terminal domain.
  Evidence for the pathway: by sequence model
